Sphingolipid metabolism in Candida glabrata (strain ATCC 2001 / BCRC 20586 / JCM 3761 / NBRC 0622 / NRRL Y-65 / CBS 138) (Yeast) (Nakaseomyces glabratus)

Class: Lipid metabolism

Member: 3-ketodihydrosphingosine reductase TSC10, gene TSC10 (CAGL0I09328g), UniProt Q6FQ42, EC 1.1.1.102
  3-oxosphinganine + NADPH + H(+) => sphinganine + NADP(+) [RHEA:22640]
  Location: Endoplasmic reticulum membrane; Single-pass membrane protein
  Function: Catalyzes the reduction of 3'-oxosphinganine (3-ketodihydrosphingosine/KDS) to sphinganine (dihydrosphingosine/DHS), the second step of de novo sphingolipid biosynthesis.
